Lipopolysaccharide biosynthesis in Shigella dysenteriae

Class: Bacterial outer membrane biogenesis

Member: dTDP-4-amino-4,6-dideoxy-D-glucose transaminase, gene vioA, UniProt Q6U1I3, EC 2.6.1.33
  dTDP-4-amino-4,6-dideoxy-D-glucose + 2-oxoglutarate = dTDP-4-dehydro-6-deoxy-alpha-D-glucose + L-glutamate [RHEA:19085] PMID:17905981
  Cofactors: pyridoxal 5'-phosphate
  Evidence for the pathway: experimental (PMID:17905981)
Member: Chain length determinant protein, gene wzzB, UniProt P95730
  Location: Cell inner membrane; Multi-pass membrane protein
  Function: Confers a modal distribution of chain length on the O-antigen component of lipopolysaccharide (LPS). Gives rise to a reduced number of short chain molecules and increases in numbers of longer molecules.
